Compound: 20alpha-Hydroxy-4-pregnen-3-one
KEGG compound C04042
Also called: 20alpha-Hydroxypregn-4-en-3-one; 20alpha-Hydroxyprogesterone; (S)-20-Hydroxypregn-4-en-3-one

## Properties
Formula: C21H32O2
Exact mass: 316.2402
Mol weight: 316.48

## Reactions
20alpha-Hydroxy-4-pregnen-3-one + NAD+ <=> Progesterone + NADH + H+ (R02207, EC 1.1.1.149)
20alpha-Hydroxy-4-pregnen-3-one + NADP+ <=> Progesterone + NADPH + H+ (R02209, EC 1.1.1.149)

## Pathways
Steroid hormone biosynthesis (map00140)
Metabolic pathways (map01100)

## Classification
Lipids > ST  Sterol lipids > ST02 Steroids > ST0203 C21 steroids (gluco/mineralocorticoids, progestogins) and derivatives

## Cross-references
CAS: 145-14-2
PubChem: 6743
LIPIDMAPS: LMST02030169
NIKKAJI: J6.126C
